Polypeptide chain elongation in Vibrio cholerae serotype O1 (strain ATCC 39541 / Classical Ogawa 395 / O395)

Class: Protein biosynthesis

Member: Elongation factor P, gene efp (VC0395_A2234), UniProt A5F4X8
  Location: Cytoplasm
  Function: Involved in peptide bond synthesis. Alleviates ribosome stalling that occurs when 3 or more consecutive Pro residues or the sequence PPG is present in a protein, possibly by augmenting the peptidyl transferase activity of the ribosome. Modification of Lys-34 is required for alleviation.
  Evidence for the pathway: by sequence model
Member: Elongation factor protein EfpL, gene efpL (VC0395_A0829), UniProt A5F1Y2
  Location: Cytoplasm
  Function: Involved in peptide bond synthesis. Alleviates ribosome stalling at di-proline-containing sequences; in rare cases stalled nascent peptides lacking di-Pro can also be rescued.
  Evidence for the pathway: by sequence model
